EC 4.1.3.27, anthranilate synthase (SABIO-RK enzyme)
Other names: chorismate lyase; chorismate pyruvate-lyase (amino-accepting; anthranilate-forming); anthranilate synthetase; chorismate pyruvate-lyase (amino-accepting); TrpE
Class: Lyases > Carbon-carbon lyases > Oxo-acid-lyases

Reactions measured:
- NH3 + Chorismate <-> Pyruvate + H2O + Anthranilate
- L-Glutamine + Chorismate <-> Pyruvate + L-Glutamate + Anthranilate